Mongolian medicine in treating type 2 diabetes mellitus combined with nonalcoholic fatty liver disease via FXR/LXR-mediated P2X7R/NLRP3/NFKB pathway activation
Mongolian medicine in treating type 2 diabetes mellitus combined with nonalcoholic fatty liver disease via FXR/LXR-mediated P2X7R/NLRP3/NF-κB pathway activation. Shuyin Bao, et al. Chin Herb Med. 2022 Jul;14(3):367-375. PMC9476729, F1

Fundamental theories of Mongolian medicine.
